Scullcapflavone II
KEGG compound C10183

Properties
  Formula: C19H18O8
  Exact mass: 374.1002
  Mol weight: 374.34

Classification
  Lipids > PK  Polyketides > PK12 Flavonoids > PK1211 Flavones and Flavonols
  Phytochemical compounds > Flavonoids > Flavonoids > Flavones

Cross-references
  CAS: 55084-08-7
  PubChem: 12369
  ChEBI: 9061
  LIPIDMAPS: LMPK12111423
  KNApSAcK: C00001099
  NIKKAJI: J55.619J
